Apoptosis regulator Bcl-2 (gene BCL2, UniProt P10415, HMDBP02442, locus 18q21.33|18q21.3)

Organism: Homo sapiens
Type: enzyme
Location: Endoplasmic reticulum membrane; Single-pass membrane protein; Single-pass membrane protein; Single-pass membrane protein; Mitochondrion outer membrane; Nucleus membrane
General function: Involved in regulation of apoptosis
Specific function: Suppresses apoptosis in a variety of cell systems including factor-dependent lymphohematopoietic and neural cells. Regulates cell death by controlling the mitochondrial membrane permeability. Appears to function in a feedback loop system with caspases. Inhibits caspase activity either by preventing the release of cytochrome c from the mitochondria and/or by binding to the apoptosis-activating factor (APAF-1)
Domains: Bcl-2 (PF00452), BH4 (PF02180)

Associated metabolites:
Paclitaxel (PMID 16741658, 16895478, 17062688, 17119350, 17230521); Docetaxel (PMID 15161985, 15277270, 15643508, 15685445, 15714982, 17674353); Rasagiline (PMID 12043833, 12057839, 12200198, 14555244, 16148027)

Gene Ontology:
Component: membrane; cell part
Process: regulation of apoptosis; biological regulation; regulation of biological process; regulation of programmed cell death; regulation of cell death; regulation of cellular process

References:
PMID 15489334, PMID 11463391, PMID 15902208, PMID 17256834, PMID 3523487, PMID 1508712, PMID 2875799, PMID 2834197, PMID 3285301, PMID 1339299, PMID 2250705, PMID 8183370, PMID 9305631, PMID 9395403, PMID 8668206, PMID 11368354, PMID 10567572, PMID 12901880, PMID 15733859, PMID 15547950, PMID 17090549, PMID 11248023